Relations of Homo sapiens TYK2 in PhosphoSitePlus, through Pathway Commons

TYK2 changes the state of IFNAR1 [PMID 7526154, 8605876, 9121453, 9287210, 12040185, 12220192 and 4 more]; STAT1 [PMID 7510216, 7512451, 7521688, 8140422, 8197134, 8232552 and 170 more]; STAT3 [PMID 7510216, 7512451, 7521688, 7722452, 8140422, 8626374 and 50 more].
TYK2 controls phosphorylation of IFNAR1 [PMID 8605876, 9121453, 9287210, 12040185, 12220192, 15541651 and 3 more]; RACK1 [PMID 15240704]; SIVA1 [PMID 20727854]; STAT1 [PMID 7510216, 8197134, 9153303, 9454765, 9724754, 10201984 and 147 more]; STAT3 [PMID 7722452, 8782827, 9038232, 9153303, 10201984, 10433356 and 22 more].